Pathway: methylglyoxal degradation
Organism: Brucella abortus (strain 2308)

Class: Secondary metabolite metabolism

Sub-pathway: (R)-lactate from methylglyoxal
Step 2 of 2: Hydroxyacylglutathione hydrolase, gene gloB (BAB1_1936), UniProt Q2YLU8, EC 3.1.2.6
  an S-(2-hydroxyacyl)glutathione + H2O = a 2-hydroxy carboxylate + glutathione + H(+) [RHEA:21864]
  Cofactors: Zn(2+)
  Function: Thiolesterase that catalyzes the hydrolysis of S-D-lactoyl-glutathione to form glutathione and D-lactic acid.
  Evidence for the pathway: by sequence model
